A biochemical reaction

Equation
alpha-D-Ribose 1-methylphosphonate 5-phosphate + S-Adenosyl-L-methionine + Reduced acceptor <=> alpha-D-Ribose 1,2-cyclic phosphate 5-phosphate + Methane + L-Methionine + 5'-Deoxyadenosine + Acceptor

Compounds
S-Adenosyl-L-methionine (C00019, C15H22N6O5S)
Acceptor (C00028)
Reduced acceptor (C00030)
L-Methionine (C00073, C5H11NO2S)
Methane (C01438, CH4)
5'-Deoxyadenosine (C05198, C10H13N5O3)
alpha-D-Ribose 1-methylphosphonate 5-phosphate (C20423, C6H14O10P2)
alpha-D-Ribose 1,2-cyclic phosphate 5-phosphate (C20440, C5H10O10P2)

Substrate-product pairs
alpha-D-Ribose 1-methylphosphonate 5-phosphate / alpha-D-Ribose 1,2-cyclic phosphate 5-phosphate (RC03078)
Methane / alpha-D-Ribose 1-methylphosphonate 5-phosphate (RC03079)

Pathways
Phosphonate and phosphinate metabolism (map00440)
Metabolic pathways (map01100)

This reaction is alpha-D-ribose-1-methylphosphonate-5-phosphate C-P-lyase (methane forming).
KEGG reaction R10204

Enzymes
alpha-D-ribose 1-methylphosphonate 5-phosphate C-P-lyase (EC 4.7.1.1)

Orthologs
alpha-D-ribose 1-methylphosphonate 5-phosphate C-P lyase (phnJ, K06163): E. coli phnJ

Cross-references
RHEA: 34710
